A compound

Properties
- Formula: C3H2ClF5O
- Exact mass: 183.9714
- Mol weight: 184.49

This compound is Enflurane.
KEGG compound C07516

Comment
- Same as: D00543

Cross-references
- CAS: 13838-16-9
- PubChem: 9719
- ChEBI: 4792
- NIKKAJI: J3.127E
